Pathway figure: Schema of osteogenic differentiation through the BMP signaling pathway and possible regulation by PARP activity
Paper: PARP Inhibitor PJ34 Suppresses Osteogenic Differentiation in Mouse Mesenchymal Stem Cells by Modulating BMP-2 Signaling Pathway. Yuta Kishi, et al. Int J Mol Sci. 2015 Oct;16(10):24820-24838. PMC4632778, F10
Automatic matches of the figure's words to Homo sapiens gene names (unchecked): BMP2, SMAD5, SMAD1, SMAD4, RUNX2

Caption: Schema of osteogenic differentiation through the BMP signaling pathway and possible regulation by PARP activity. (A) BMP-2 activates Smad1/5/8 (dark gray arrows) and upregulates Runx2 transcription to promote osteogenic differentiation. Runx2 induces expression of Osterix and accelerates transcription of Osteocalcin, Bone Sialoprotein, Osteonectin, and Osteopontin (brown thick arrows). PARP activity may also be involved in this pathway (black dotted arrows). Dotted lines are based on the results of this report; (B) PJ34 is suggested to suppress BMP-2 and Smad4 signaling (light gray arrows), leading to attenuation of mRNA levels for these factors (diagonal stripe arrows) and subsequent decrease in osteogenic differentiation.
